Organism: Chromobacterium violaceum (strain ATCC 12472 / DSM 30191 / JCM 1249 / CCUG 213 / NBRC 12614 / NCIMB 9131 / NCTC 9757 / MK)

Sub-pathway: putrescine from agmatine
Step 1 of 1: Agmatinase, gene speB (CV_0490), UniProt Q7P0S6, EC 3.5.3.11
  agmatine + H2O = urea + putrescine [RHEA:13929]
  Cofactors: Mn(2+)
  Function: Catalyzes the formation of putrescine from agmatine.
  Evidence for the pathway: by sequence model

Pathway: putrescine biosynthesis via agmatine pathway (amine and polyamine biosynthesis) in Chromobacterium violaceum (strain ATCC 12472 / DSM 30191 / JCM 1249 / CCUG 213 / NBRC 12614 / NCIMB 9131 / NCTC 9757 / MK).
